Curated chemical-gene interactions, Comparative Toxicogenomics Database
Organism: Homo sapiens

The compound results in decreased expression of mRNA:
- ABHD17B, ACVR2A, ADAMTS1, ADH7, ADNP, ADPRS, ADRB1, ADRB2, AEN, AHCTF1, AHR, AHSA1, AKIRIN2, ALAS1, ALG2, ALKAL1, ALKBH1, AMMECR1L, ANKRD28, ANKRD49, ANKRD50, ANXA2R, ARF6, ARHGAP25, ARHGEF3, ARID4A, ARID4B, ARID5B, ARL11, ARL5B, ARRDC2, ARRDC3, ARRDC4, ASB1, ASB7, ASTE1, ATG16L1, ATP2B1, AUNIP, B3GNT2, B3GNT5, BAMBI, BARD1, BBS12, BCDIN3D, BCL2L11, BCL6, BCOR, BET1L, BHLHE40, BIRC3, BMF, BMP2, BNIP1, BRD2, BRF2, BRPF1, BTBD7, BTG1, BTG2, BTN2A1, BUD13, BYSL, C10orf88, PRMT2IP, C16orf54, C21orf91, C2orf42, TSLIG2, C2orf69, C3AR1, C3orf38, C5orf24, C5orf34, C8orf44, CBLL1, CBX4, CCDC127, CCDC137, CCDC142, CCDC174, CCDC71, CCDC82, CCND1, CCNE2, CCNF, CCNG2, CCNT1, CCNT2, CCR1, CCR2, CD180, CD83, CDC25A, CDC37L1, CDC42EP3, CDC6, CDCA4, CDK5R1, CDKN1A, CDKN1B, CDKN2AIP, CDR2, CENPC, CENPL, CFL2, CGAS, CHAMP1, CHD1, CHRFAM7A, CIRBP, CITED2, CITED4, CLDN12, CLK1, CLK4, CLP1, CMTR2, CMYA5, CNEP1R1, COA7, COQ10B, COX19, CPEB2, CRK, CSPP1, CSRNP1, CSTF1, CUZD1, CWC25, CXCL8, CXCR4, CYB561D1, CYP1B1, CYREN, CYTH4, CYTIP, DAGLB, DCLRE1B, DCLRE1C, DDX20, DDX28, DIPK2A, DLL4, DLX1, DNAJB1, DNAJB9, DNAJC27, DOK1, DOLPP1 (PMID 24102143)
- DORIP1, DUSP1, DUSP10, DUSP6, DYRK1A, E2F2, E2F6, E2F7, E2F8, EAF1, EI24, EIF1AD, EIF2AK3, EIF5, ELF2, ENC1, EP300, EPC1, EPM2AIP1, ESCO1, ETAA1, ETS2, ETV3, EVI2B, EXO5, EXOC8, FADD, ZBED8L, ZBED8, FAM43A, SACK1D, FANCF, FASTKD3, FBXL12, FBXL3, FBXO28, FBXO30, FBXO34, FBXO45, FBXO48, FBXO5, FBXO9, FDXACB1, FEM1A, FEM1B, FEM1C, FICD, FIGNL1, FNIP1, FOS, FOSL2, GADD45A, GADD45B, GAPDH, GAS5, GCC1, GCNT1, GFI1, GGNBP2, GIMAP6, GMNN, GORAB, GPR132, GPR18, GPR183, GPR82, GRAMD2B, GRPEL2, GTF2E1, GZF1, HARBI1, HASPIN, HAUS3, HAUS8, HBEGF, HBP1, HEATR6, HECA, HELQ, HERPUD1, HEXIM1, HHEX, HILPDA, HIP1, HIVEP1, HIVEP2, HJURP, HLX, HMGXB4, HNRNPA1, HOXA1, HOXA11, HPS6, HRH1, HROB, HYLS1, IARS2, IBA57, ICAM1, ID1, ID2, IER2, IER5, IFIT2, IFRD1, IL10RA, INE1, ING2, ING3, INO80D, IP6K2, IPCEF1, IPO11, IRF1, IRF2BP2, IRX3, IRX5, ITPRIP, JADE1, JMJD1C, JRKL, JUN, JUNB, KANSL2, KBTBD2, KBTBD6, KBTBD7, KBTBD8, KCNJ2, KCTD5, KCTD6, KIAA0232, KIAA1586, KLF10, KLF11, KLF4, KLF6, KLF9, KLHL11, KLHL20, KLHL21, KLHL22, KLHL28, KMT5B, LATS1, LCMT2, LINC00921, LONRF1, LPAR6, LRIF1 (PMID 24102143)
- LRIG2, LRP12, LRRC8B, LTO1, LYSMD3, MACIR, MAD2L1BP, MAFB, MAFG, MAP10, MAP3K1, MAP3K8, MAP4K3, MAPKAPK5-AS1, MARS2, MASTL, MCM9, MED10, MED17, MED18, MED7, MEPCE, METTL18, MFAP3, MFSD2A, MID1IP1, MIDN, MIER2, MIER3, MIS12, MOAP1, MOCS3, MRC2, MRNIP, MSANTD4, MSC, MSL2, MSX2, MTERF1, MTFR2, MTMR10, MTNAP1, MTRFR, MUL1, MXD1, MYC, MYLIP, MYNN, NAB2, NABP1, NANP, NAT1, NCK1, NDEL1, NFE2L2, NFIL3, NFKBID, NFKBIE, NFYA, NIFK-AS1, NKRF, NLRP3, NOCT, NPAT, NR1D2, NRBF2, NRROS, NSUN3, NUDT4, NUFIP2, NUP153, NUP160, OBI1, OSR2, OTUD1, OTX1, P2RY8, P3H1, PABIR1, PALB2, PAPOLG, PARS2, PATZ1, PCF11, PCGF1, PCID2, PDIK1L, PDP1, PEX12, PEX13, PGBD2, PGBD4, PHF12, PHF13, PHF23, PHLPP1, PI4KB, PIM1, PIP4P1, PLAGL2, PLAU, PLEKHF1, PLEKHF2, PLEKHO2, PLK2, PLK3, PLK4, PLPP6, PLRG1, PMAIP1, PMM2, POC5, POLR1C, PPIF, PPM1D, PPP1R10, PPP1R15A, PPP1R15B, PPP1R3B, PPP1R3C, PPP1R3D, PPRC1, PRAG1, PRDM1, PRICKLE1, PRKAB1, PSMA3-AS1, PTGER2, PTMA, PTPRE, PTRH2, PUS3, RAB11FIP1, RAB33B, RAB9A, RANBP6, RAPGEF6, RBAK, RBM12B, RBM15, RBM48, RBM5, RBM7, RBSN, RC3H1, RELT, RESF1, REXO5, RFWD3, RGS16 (PMID 24102143)
- RIOK2, RIOX1, RIPK1, RLF, RMI1, RNF103, RNF111, RNF122, RNF139, RNF146, RNF168, RNF19A, RNF19B, RNF25, RNF31, RNF8, RPL3, RPP38, RPUSD2, RRS1, RSBN1, RSRC2, RSRP1, RUBCNL, RUNDC1, RWDD2A, SCAF8, SCARNA8, SCYL3, SDE2, SEPSECS, SERTAD2, SERTAD3, SETD4, SGK1, SH2B3, SIAH1, SIRT1, SKIDA1, SKIL, SLA, SLC25A25, SLC25A38, SLC30A1, SLC38A2, SMG8, SMG9, SNHG17, SNIP1, SNORA13, SNORA16B, SNORA1B, SNORA22B, SNORA38, SNORA46, SNORA70I, SNORD101, SNORD59A, SNORD7, SNORD82, SNRK, SNRPA1, SNX16, SOCS6, SPATA2, SPRTN, SPRY2, SPTY2D1, SRSF6, SSRP1, ST3GAL1, STIL, STK17B, STK35, SYNGAP1, TADA1, TAF1D, TAGAP, TASL, TASOR2, TBC1D20, TBCC, TBPL1, TBX20, TCEANC, TEC, TEFM, TENT4A, TENT5A, TGIF1, THAP9, THBD, TICRR, TIFA, TIGD2, TIGD6, TIMM22, TIPARP, TLR4, TLR6, TM2D2, TMEM138, TMEM186, TMEM41A, TMEM86A, TNFAIP6, TNFSF9, TOB1, TOB2, TOE1, TOPORS, TP53, TPM3, TRAF6, TRIB1, TRIM11, TRIM13, TRIM23, TRIM27, TRIM32, TRIM36, TRIM59, TRIM68, TRMO, TRMT10C, TRPS1, TSC22D2, TUBD1, TWF1, TWNK, TXNIP, TXNL4B, TYW2, UQCRB, URB2, URGCP, USP42, USPL1, UTP23, VARS1, VCPIP1, VPS18, VPS29, WDCP, WDR1, WDR53, WDR5B, WDR89, WDR91, WEE1 (PMID 24102143)
- WTAP, YAE1, YES1, YOD1, YTHDF3, ZBED5, ZBTB1, ZBTB11, ZBTB14, ZBTB21, ZBTB24, ZBTB26, ZBTB3, ZBTB34, ZBTB39, ZBTB41, ZBTB43, ZBTB45, ZBTB49, ZBTB5, ZBTB6, ZBTB9, ZC3H10, ZC3H12C, ZCCHC2, ZCCHC3, ZEB2, ZFAND5, ZFP3, ZFP36, ZFP36L2, ZFP62, ZFP69, ZFP82, ZFX, ZFY, ZIC2, ZIC5, ZKSCAN2, ZKSCAN4, ZKSCAN5, ZKSCAN8, ZMYM5, ZNF10, ZNF100, ZNF101, ZNF114, ZNF12, ZNF134, ZNF136, ZNF14, ZNF140, ZNF141, ZNF155, ZNF16, ZNF17, ZNF174, ZNF175, ZNF180, ZNF181, ZNF182, ZNF184, ZNF189, ZNF195, ZNF2, ZNF20, ZNF200, ZNF202, ZNF211, ZNF212, ZNF217, ZNF222, ZNF223, ZNF224, ZNF225, ZNF226, ZNF227, ZNF230, ZNF234, ZNF235, ZNF24, ZNF250, ZNF253, ZNF254, ZNF256, ZNF26, ZNF260, ZNF263, ZNF264, ZNF266, ZNF267, ZNF273, ZNF274, ZNF28, ZNF280B, ZNF281, ZNF284, ZNF292, ZNF296, ZNF3, ZNF304, ZNF317, ZNF319, ZNF320, ZNF322, NOAZFP, ZNF345, ZNF347, ZNF350, ZNF367, ZNF383, ZNF394, ZNF398, ZNF408, ZNF416, ZNF419, ZNF420, ZNF429, ZNF43, ZNF430, ZNF431, ZNF436, ZNF438, ZNF441, ZNF442, ZNF443, ZNF45, ZNF468, ZNF470, ZNF473, ZNF48, ZNF484, ZNF485, ZNF490, ZNF492, ZNF503, ZNF506, ZNF507, ZNF510, ZNF526, ZNF527, ZNF529, ZNF530, ZNF543, ZNF547, ZNF550, ZNF551, ZNF555, ZNF557, ZNF564 (PMID 24102143)
- ZNF566, ZNF567, ZNF57, ZNF570, ZNF574, ZNF583, ZNF584, ZNF585A, ZNF594, ZNF597, ZNF606, ZNF613, ZNF614, ZNF615, ZNF616, ZNF622, ZNF624, ZNF627, ZNF629, ZNF646, ZNF649, ZNF658, ZNF669, ZNF670, ZNF671, ZNF675, ZNF680, ZNF682, ZNF684, ZNF687, ZNF689, ZNF691, ZNF699, ZNF7, ZNF708, ZNF724, ZNF737, ZNF749, ZNF75A, ZNF764, ZNF766, ZNF772, ZNF773, ZNF776, ZNF780A, ZNF79, ZNF791, ZNF792, ZNF799, ZNF800, ZNF805, ZNF813, ZNF816, ZNF823, ZNF830, ZNF841, ZNF845, ZNF85, ZNF850, ZNF879, ZNF92, ZNF93, ZSCAN12, ZSCAN20, ZSCAN21, ZSCAN22, ZSCAN25, ZSCAN26, ZSCAN9, ZSWIM1, ZSWIM3, ZUP1 (PMID 24102143)
- BCL2, BCL2L1 (PMID 31594641)

The compound results in increased expression of mRNA:
- APRG1, CDKL4, CETN3, CFAP44, CHORDC1, CRACR2A, CSN1S1, CTSK, DNAH14, H4C4, HIBCH, IFTAP, KIAA0825, LARP4, LINC01140, LIPN, MAB21L3, MTMR3, NBEAL1, NDUFB6, OR2AE1, OR2K2, OR2L8, PTPN22, RAB3C, RNU4ATAC, RNU5F-1, RNVU1-15, RPL34, SCAI, SLC15A2, SLC22A1, STXBP4, SULT1B1, TBC1D30, THAP2, THUMPD3-AS1, TMCO2, ZNF461 (PMID 24102143)

The compound affects the splicing of mRNA:
- ARFRP1, GATA3, LDB1, PURG, RPL31, RPS15, SCARF1, TRA2A (PMID 24102143)

The compound results in decreased activity of protein:
- CDK9 (PMID 37245555)

The compound results in decreased phosphorylation of protein:
- POLR2A (PMID 31594641)

The compound results in increased phosphorylation of protein:
- TP53 (PMID 24102143)

Interactions in context:
- [(+)-JQ1 compound co-treated with the compound] inhibits the reaction [BRD4 protein binds to BCL2 promoter] (PMID 31594641)
- [(+)-JQ1 compound co-treated with the compound] inhibits the reaction [CDK9 protein binds to BCL2 promoter] (PMID 31594641)
- [(+)-JQ1 compound co-treated with the compound] inhibits the reaction [POLR2A protein binds to BCL2 promoter] (PMID 31594641)
- [(+)-JQ1 compound co-treated with the compound] inhibits the reaction [BRD4 protein binds to CCND1 promoter] (PMID 31594641)
- [(+)-JQ1 compound co-treated with the compound] inhibits the reaction [BRD4 protein binds to POLR2A promoter] (PMID 31594641)
- [(+)-JQ1 compound co-treated with the compound] results in decreased expression of BRD4 protein (PMID 31594641)
- [(+)-JQ1 compound co-treated with the compound] inhibits the reaction [CDK9 protein binds to CCND1 promoter] (PMID 31594641)
- the compound binds to and results in decreased activity of CDK9 protein (PMID 24102143)
- [(+)-JQ1 compound co-treated with the compound] results in decreased expression of CDK9 protein (PMID 31594641)
- [(+)-JQ1 compound co-treated with the compound] results in decreased phosphorylation of POLR2A protein (PMID 31594641)
- 1,2-bis(2-aminophenoxy)ethane N,N,N',N'-tetraacetic acid acetoxymethyl ester inhibits the reaction [the compound results in increased degradation of RRM1 protein] (PMID 37245555)
- the compound results in increased degradation of and results in decreased expression of RRM1 protein (PMID 37245555)
- 1,2-bis(2-aminophenoxy)ethane N,N,N',N'-tetraacetic acid acetoxymethyl ester inhibits the reaction [the compound results in increased degradation of RRM2 protein] (PMID 37245555)
- the compound results in increased degradation of and results in decreased expression of RRM2 protein (PMID 37245555)

Effects on cell and tissue processes:
- the compound results in increased apoptotic process, in HeLa Cells (PMID 24102143)
- the compound results in increased apoptotic process, in THP-1 Cells (PMID 24102143)
- the compound results in increased apoptotic process, in A549 Cells (PMID 24102143)
- the compound results in increased apoptotic process, in MCF-7 Cells (PMID 24102143)
- the compound results in increased apoptotic process, in Blood Cells, Tumor Cells, Cultured (PMID 24102143)
- the compound results in decreased cellular metabolic process, in Brain, Cell Line, Tumor (PMID 31594641)
- Cisplatin promotes the reaction [the compound results in decreased cellular metabolic process], in Brain, Cell Line, Tumor (PMID 31594641)
- (+)-JQ1 compound promotes the reaction [the compound results in decreased cellular metabolic process], in Brain, Cell Line, Tumor (PMID 31594641)
- the compound results in decreased DNA-templated transcription, in HeLa Cells (PMID 24102143)
- the compound affects transcription by RNA polymerase II, in HeLa Cells (PMID 24102143)
- the compound promotes the reaction [(+)-JQ1 compound results in decreased wound healing, spreading of cells], in Brain, Cell Line, Tumor (PMID 31594641)
- the compound results in decreased wound healing, spreading of cells, in Brain, Cell Line, Tumor (PMID 31594641)
- (+)-JQ1 compound promotes the reaction [the compound results in decreased wound healing, spreading of cells], in Brain, Cell Line, Tumor (PMID 31594641)

Compound: 3-((6-(2-methoxyphenyl)pyrimidin-4-yl)amino)phenyl)methane sulfonamide (MeSH C000590771)
